il-2 receptor beta chain in t cell activation
Signed pathway graph from BioCarta. Organism: Homo sapiens.

- PTPN6 inhibits (-) CRKL; Nmi/STAT5; CBL; IRS1
- SOCS1 inhibits (-) CRKL; Nmi/STAT5; CBL; IRS1
- SOCS3 inhibits (-) CRKL; Nmi/STAT5; CBL; IRS1
- GTP activates or gives rise to (+) HRAS; GDP
- HRAS activates or gives rise to (+) RAF1; HRAS; GDP; PI3K
- RAF1 activates or gives rise to (+) MAP2K1
- RB1 is released or formed from RB/E2F-1
- BAD promotes (+) apoptosis (process)
- IL-2/IL-2R-alpha/IL-2R-beta/IL-2R-gamma/JAK1/JAK3 is a complex of IL2, IL-2R-alpha/IL-2R-beta/IL-2R-gamma/JAK1/JAK3
- IL-2/IL-2R-alpha/IL-2R-beta/IL-2R-gamma/JAK1/JAK3 activates or gives rise to (+) CRKL; Nmi/STAT5; SHC/GRB2/SOS-1; CBL; IRS1
- IRS1 activates or gives rise to (+) PI3K
- CBL activates or gives rise to (+) PI3K
- SHC/GRB2/SOS-1 activates or gives rise to (+) GDP
- Nmi/STAT5 activates or gives rise to (+) Nmi/STAT5
- Nmi/STAT5 activates transcription of (+) BCL2L1; IL2RA; FAS; PCNA; cyclins; FASLG
- BCL2L1 suppresses (-) apoptosis (process)
- CRKL activates or gives rise to (+) PI3K
- PI3K activates or gives rise to (+) PIP3; RPS6KB1
- RPS6KB1 promotes (+) cell proliferation (process)
- MYC promotes (+) cell proliferation (process)
- PIP2 activates or gives rise to (+) PIP3
- PIP3 activates or gives rise to (+) PDPK1
- PDPK1 activates or gives rise to (+) AKT1
- AKT1 suppresses (-) apoptosis (process)
- E2F1 is released or formed from AKT1, RB/E2F-1
- E2F-1/DP-1 is a complex of TFDP1, E2F1
- E2F-1/DP-1 activates transcription of (+) cyclins; PCNA; IL2RA
- IL2RA promotes (+) cell proliferation (process)
- PCNA promotes (+) cell proliferation (process)
- cyclins promotes (+) cell proliferation (process)
- MAPK1 activates or gives rise to (+) PPIA; ZNFN1A3; MAPK1; MAPK3
- MAPK1 activates transcription of (+) FOS
- MAP2K1 activates or gives rise to (+) MAPK3; MAP2K2
- MAP2K2 activates or gives rise to (+) MAPK3; MAP2K2; MAP2K1
- MAPK3 activates or gives rise to (+) MAPK1; MAPK3; PPIA; ZNFN1A3
- MAPK3 activates transcription of (+) FOS
- ZNFN1A3 activates transcription of (+) BCL2
- BCL2 suppresses (-) apoptosis (process)
- FOS promotes (+) cell proliferation (process)
- PPIA suppresses (-) apoptosis (process)

Genes (33): AKT1, BAD, BCL2, BCL2L1, CBL, CRKL, E2F1, FAS, FASLG, FOS, GRB2, HRAS, IKZF3, IL2, IL2RA, IRS1, JAK1, JAK3, MAP2K1, MAP2K2, MAPK1, MAPK3, MYC, PCNA, PDPK1, PPIA, PTPN6, RAF1, RB1, RPS6KB1, SOCS1, SOCS3, TFDP1